Reaction: diphosphate + 6 H(+) + presqualene diphosphate = 2 farnesyl diphosphate
Mass and charge balanced.
Compounds:
- diphosphate (MNXM11; chebi:33019), HO7P2, charge -3, SMILES [H]OP(=O)([O-])OP(=O)([O-])[O-]
- H(+) (MNXM1; mnx:PROTON), H, charge 1, SMILES [H+]
- presqualene diphosphate (MNXM738581; chebi:57310), C30H49O7P2, charge -3, SMILES CC(C)=CCC/C(C)=C/CC/C(C)=C/[C@H]1[C@H](COP(=O)([O-])OP(=O)([O-])[O-])[C@@]1(C)CC/C=C(\C)CCC=C(C)C
- farnesyl diphosphate (MNXM1363834; chebi:50277), C15H28O7P2, charge 0, SMILES CC(C)=CCCC(C)=CCCC(C)=CCOP(=O)(O)OP(=O)(O)O

The same reaction in each source database:
- BiGG: 2 Farnesyl diphosphate = Diphosphate + Presqualene Diphosphate
- BiGG: Diphosphate + Presqualene Diphosphate = 2 Farnesyl diphosphate
- SABIO-RK: 2 trans,trans-Farnesyl diphosphate = H+ + Diphosphate + Presqualene diphosphate

Names: Farnesyl-Diphosphate:Farnesyl-Diphosphate Farnesyltransferase; 4,4'-diapophytoene synthase
EC numbers: 2.5.1.96 (4,4'-diapophytoene synthase)
Source identifiers: BiGG HMR_1465, BiGG r0170, SABIO-RK 1080
MetaNetX MNXR197746
